Relations of Homo sapiens CTSLP3 in Comparative Toxicogenomics Database, through Pathway Commons

CTSLP3 is affected by ethylparaben [PMID 37690743].